MNXR114809: malonyl-[acyl-carrier protein]:L-glutamine amido-ligase (AMP-forming)

Reaction: diphosphate (MNXM11) + Malonamoyl-[acyl-carrier protein] (MNXM164900) + AMP (MNXM728294) + L-glutamate (MNXM741173) = L-glutamine (MNXM37) + ATP (MNXM3) + carboxyacetyl-[acyl-carrier protein] (MNXM731937) + H2O (WATER)
Not balanced or not checked.
Compounds:
- diphosphate (MNXM11; chebi:33019), HO7P2, charge -3, SMILES [H]OP(=O)([O-])OP(=O)([O-])[O-]
- Malonamoyl-[acyl-carrier protein] (MNXM164900; keggC:C21430), C3H4NO2S*, charge 0, SMILES [*]SC(=O)CC(N)=O
- AMP (MNXM728294; chebi:456215), C10H12N5O7P, charge -2, SMILES NC1=NC=NC2=C1N=CN2[C@@H]1O[C@H](COP(=O)([O-])[O-])[C@@H](O)[C@H]1O
- L-glutamate (MNXM741173; chebi:29985), C5H8NO4, charge -1, SMILES [NH3+][C@@H](CCC(=O)[O-])C(=O)[O-]
- L-glutamine (MNXM37; chebi:58359), C5H10N2O3, charge 0, SMILES NC(=O)CC[C@H]([NH3+])C(=O)[O-]
- ATP (MNXM3; chebi:30616), C10H12N5O13P3, charge -4, SMILES NC1=NC=NC2=C1N=CN2[C@@H]1O[C@H](COP(=O)([O-])OP(=O)([O-])OP(=O)([O-])[O-])[C@@H](O)[C@H]1O
- carboxyacetyl-[acyl-carrier protein] (MNXM731937; chebi:17330), C3H3O3S*, charge 0, SMILES [*]SC(=O)CC(=O)O
- H2O (WATER; mnx:WATER), H2O, charge 0, SMILES [H]O[H]
EC numbers: 6.3.5.-

The same reaction in each source database:
- KEGG R11515 (malonyl-[acyl-carrier protein]:L-glutamine amido-ligase (AMP-forming)): ATP + Malonyl-[acyl-carrier protein] + L-Glutamine + H2O <=> AMP + Diphosphate + Malonamoyl-[acyl-carrier protein] + L-Glutamate
